Betaine biosynthesis via choline pathway in Spinacia oleracea (Spinach)

Class: Amine and polyamine biosynthesis

Sub-pathway: betaine aldehyde from choline (monooxygenase route)
Step 1 of 1: Choline monooxygenase, chloroplastic, gene CMO, UniProt O04121, EC 1.14.15.7
  choline + 2 reduced [2Fe-2S]-[ferredoxin] + O2 + 2 H(+) = betaine aldehyde hydrate + 2 oxidized [2Fe-2S]-[ferredoxin] + H2O [RHEA:17769]
  Cofactors: [2Fe-2S] cluster, Fe cation, Mg(2+)
  Location: Plastid, chloroplast stroma
  Function: Catalyzes the first step of the osmoprotectant glycine betaine synthesis.

Sub-pathway: betaine from betaine aldehyde
Step 1 of 1: Aminoaldehyde dehydrogenase BADH, gene BADH, UniProt P17202, EC 1.2.1.-, 1.2.1.47, 1.2.1.19, 1.2.1.8
  4-aminobutanal + NAD(+) + H2O => 4-aminobutanoate + NADH + 2 H(+) [RHEA:19105] PMID:22345508
  3-aminopropanal + NAD(+) + H2O => beta-alanine + NADH + 2 H(+) [RHEA:30695] PMID:22345508
  4-(trimethylamino)butanal + NAD(+) + H2O => 4-(trimethylamino)butanoate + NADH + 2 H(+) [RHEA:17985] PMID:22345508
  betaine aldehyde + NAD(+) + H2O => glycine betaine + NADH + 2 H(+) [RHEA:15305] PMID:22345508
  Regulation: Is reversibly and partially inactivated by betaine aldehyde in the absence of NAD(+) in a time- and concentration-dependent mode.
  Evidence for the pathway: curator inference
